Organism: Mus musculus

Receptors in cell-cell communication lists:
Ppara (Peroxisome proliferator-activated receptor alpha): listed by CellChatDB v2; DHEAS signalling; non-protein signaling
Ppard (Peroxisome proliferator-activated receptor delta): listed by CellChatDB v2; DHEAS signalling; non-protein signaling
Pparg (Peroxisome proliferator-activated receptor gamma): listed by CellChatDB v2; DHEAS signalling; non-protein signaling

Ligand: DHEAS (made or released through Sult2a1)